3-Polyprenyl-4,5-dihydroxybenzoate (cpd17679) in ModelSEED biochemistry

formula C17H21O4, charge -1

Synonyms: 3,4-Dihydroxy-5-polyprenylbenzoate

KEGG C17554

Formed in:
- O2 + 4-Hydroxy-3-polyprenylbenzoate <=> 3-Polyprenyl-4,5-dihydroxybenzoate (rxn15781)
- H2O + 4-Hydroxy-3-polyprenylbenzoate <=> 2 H+ + 3-Polyprenyl-4,5-dihydroxybenzoate (rxn32955)
Consumed in:
- S-Adenosyl-L-methionine + 3-Polyprenyl-4,5-dihydroxybenzoate <=> S-Adenosyl-homocysteine + H+ + 3-Polyprenyl-4-hydroxy-5-methoxybenzoate (rxn14042, EC 2.1.1.114)